The proposed model for UPR pathways of the pathogenic Cryptococcus species complex
Evolutionarily Conserved and Divergent Roles of Unfolded Protein Response (UPR) in the Pathogenic Cryptococcus Species Complex. Kwang-Woo Jung, et al. Sci Rep. 2018;8:8132. PMC5970146, F9

The proposed model for UPR pathways of the pathogenic Cryptococcus species complex. (a) C. neoformans Ire1 controls environmental stress responses, differentiation, and virulence in Hxl1-dependent and -independent manners. The Ire1-Hxl1-dependent UPR pathway governs responses to ER and cell wall/membrane stress, azole drug resistance, and thermotolerance through controlling expression levels of KAR2. In capsule production, the transcription factor Rim101 acts as a downstream factor of Ire1. The unidentified downstream factors of Ire1 regulate DNA damage response, sexual differentiation, and melanin production. (b) C. deuterogattii (R265) Ire1 regulates environmental stress responses and virulence in Hxl1-dependent and -independent manners. The Ire1-Hxl1-dependent UPR pathway mainly controls cell wall/membrane integrity, azole drug resistance, and ER stress. Ire1 mostly regulates thermotolerance, and melanin synthesis. ERS, ER stress; CWI, cell wall/membrane integrity; THT, thermotolerance; VIR, virulence; DDR, DNA damage response; AZR, azole drug resistance; CAP, capsule production; SEX, sexual differentiation; MEL, melanin synthesis; OXR, oxidative stress response.
